Ortholog: inheritance of peroxisomes protein 1
KEGG ortholog K28995
Symbol: INP1

## Pathways
* Peroxisome - yeast (map04149)
